BARD1 (Homo sapiens): relations recorded in PhosphoSitePlus

BARD1 has its phosphorylation controlled by CDK1 [PMID 15665273, 15855157, 18669648, 20068231, 21712546, 21857030 and 9 more]; CDK2 [PMID 15665273, 15855157, 18669648, 20068231, 21712546, 21857030 and 9 more].